Transporter (gene SLC6A20, UniProt A1A4L2, BMDBP01763)

Organism: Bos taurus
Type: enzyme
General function: Involved in amino acid transmembrane transporter activity

Associated metabolites:
trans-Aconitic acid